Organism: Pseudomonas aeruginosa PAO1
Location: Cytoplasmic
General function: metabolic process, oxidation-reduction process
Specific function: flavin adenine dinucleotide binding, oxidoreductase activity, acting on the CH-CH group of donors, acyl-CoA dehydrogenase activity

## Reactions
a 2,3,4-saturated fatty acyl CoA + an oxidized electron-transfer flavoprotein + H + => a trans-2-enoyl-CoA + a reduced electron-transfer flavoprotein
a 2,3,4-saturated fatty acyl CoA + an oxidized electron-transfer flavoprotein + H+ => a trans-2-enoyl-CoA + a reduced electron-transfer flavoprotein

## Gene Ontology
Function: flavin adenine dinucleotide binding; oxidoreductase activity, acting on the CH-CH group of donors; acyl-CoA dehydrogenase activity
Process: metabolic process; oxidation-reduction process

Protein: probable acyl-CoA dehydrogenase (PA4435)